# hsa-miR-574-3p

Organism: Homo sapiens
Source: DIANA-TarBase

Experimentally supported targets (24):
- AHCYL1 (adenosylhomocysteinase like 1)
- ARFGEF2 (ARF guanine nucleotide exchange factor 2)
- BAP1 (BRCA1 associated deubiquitinase 1)
- CPSF7 (cleavage and polyadenylation specific factor 7)
- DHX16 (DEAH-box helicase 16)
- FGF5 (fibroblast growth factor 5)
- GNAS (GNAS complex locus)
- KANSL3 (KAT8 regulatory NSL complex subunit 3)
- MEX3B (mex-3 RNA binding family member B)
- MYO1C (myosin IC)
- NSD1 (nuclear receptor binding SET domain protein 1)
- PIK3R4 (phosphoinositide-3-kinase regulatory subunit 4)
- POGZ (pogo transposable element derived with ZNF domain)
- RAB5C (RAB5C, member RAS oncogene family)
- RAC1 (Rac family small GTPase 1)
- RNF14 (ring finger protein 14)
- SGTA (small glutamine rich tetratricopeptide repeat co-chaperone alpha)
- SON (SON DNA and RNA binding protein)
- ST18 (ST18 C2H2C-type zinc finger transcription factor)
- TET3 (tet methylcytosine dioxygenase 3)
- TPR (translocated promoter region, nuclear basket protein)
- TSC22D2 (TSC22 domain family member 2)
- VAMP5 (vesicle associated membrane protein 5)
- ZFR (zinc finger RNA binding protein)
